Automatic matches of the figure's words to Homo sapiens gene names (unchecked): CASP7, CASP10, CASP6, CASP4, CASP8, CASP1, CASP9, CASP3, CASP14, CASP5, CASP2, CASP12, ST8SIA2

Caption: Apoptosis pathway triggered by induction of ER stress response and Ca2+ mediated calpain activation.
Paper: Diversity and Impact of Prokaryotic Toxins on Aquatic Environments: A Review. Elisabete Valério, et al. Toxins (Basel). 2010 Oct;2(10):2359-2410. PMC3153167, Figure 11
Pathway figure: Apoptosis pathway triggered by induction of ER stress response and Ca2+ mediated calpain activation
